Pathway figure: Oxidative Stress in Intervertebral Disc Degeneration
Paper: The Role of Oxidative Stress in Intervertebral Disc Degeneration. Guoshuai Cao, et al. Oxid Med Cell Longev. 2022;2022:2166817. PMC8769842, F3
Text mining of the figure suggests these Homo sapiens genes: MAPK3, MAPK1, MAPK8, MAPK9, MAPK10, CRK, MAPK14, AIMP2, GRAP2, AHSA1, POLDIP2, MAPK11, MAPK12, MAPK13, TXNIP, FAM20C, NFKB1, NLRP3

Caption: (1) NF-κB signalling pathway. First, ROS/RNS regulates NF-κB activity, including activating the NF-κB signalling pathway and promoting inflammatory gene transcription. In addition, ROS/RNS plays an indispensable role in the activation of NLRP3 inflammasome and its oxidation of TRX causes TRX-interacting protein to bind to NLRP3, eventually producing IL-β. (2) MAPK signalling pathway. ROS/RNS triggers oxidation of TRX-interacting protein, leading to apoptosis signal-regulating kinase dissociation and activation of JNK and p38 pathways through multimerization of the apoptosis signal-regulating kinase, and activates the ERK1/2 pathway. Ultimately, ERK1/2, JNK, and p38 promote gene transcription, ultimately inducing IL-β production.
